Organism: Mus musculus

Receptors in cell-cell communication lists:
Pth1r (Parathyroid hormone/parathyroid hormone-related peptide receptor): listed by Baccin 2020, Cain 2020, CellChatDB v2, CellTalkDB, ConnectomeDB2025, Ding 2016, LIANA mouse consensus, NeuronChatDB, NicheNet v1, Skelly 2018, Yuzwa 2016; PTH signalling; secreted signaling; Neuropeptide; inferred from the human pair; secreted ligand; curators' verdict: correct; PMID 29577935, 2558877, 8702701, 9108031
Pth2r (Parathyroid hormone 2 receptor): listed by Baccin 2020, Cain 2020, ConnectomeDB2025, LIANA mouse consensus, NicheNet v1, Skelly 2018; inferred from the human pair; secreted ligand; curators' verdict: not expressed; PMID 8702701
Prlhr (Prolactin-releasing peptide receptor): listed by Baccin 2020, Cain 2020, LIANA mouse consensus, NicheNet v1, Skelly 2018; secreted ligand; curators' verdict: not expressed
Adcyap1r1 (Pituitary adenylate cyclase-activating polypeptide type I receptor): listed by LIANA mouse consensus, NicheNet v1; predicted
Adrb2 (Beta-2 adrenergic receptor): listed by LIANA mouse consensus, NicheNet v1; predicted
Adrb3 (Beta-3 adrenergic receptor): listed by LIANA mouse consensus, NicheNet v1; predicted
Gpr20 (G protein-coupled receptor 20): listed by LIANA mouse consensus, NicheNet v1; predicted
Gpr84 (G protein-coupled receptor 84): listed by LIANA mouse consensus, NicheNet v1; predicted
Ramp2 (Receptor activity-modifying protein 2): listed by LIANA mouse consensus, NicheNet v1; predicted
Ramp3 (Receptor activity-modifying protein 3): listed by LIANA mouse consensus, NicheNet v1; predicted
Tshr (Thyrotropin receptor): listed by LIANA mouse consensus, NicheNet v1; predicted
Vipr1 (Vasoactive intestinal polypeptide receptor 1): listed by LIANA mouse consensus, NicheNet v1; predicted
Adora2a (Adenosine receptor A2a): listed by NicheNet v1; predicted
Adora2b (Adenosine receptor A2b): listed by NicheNet v1; predicted
Adrb1 (Beta-1 adrenergic receptor): listed by NicheNet v1; predicted
Avpr2 (Vasopressin V2 receptor): listed by NicheNet v1; predicted
Btn1a1 (Butyrophilin subfamily 1 member A1): listed by Yuzwa 2016
Calcr (Calcitonin receptor): listed by NicheNet v1; predicted
Calcrl (Calcitonin gene-related peptide type 1 receptor): listed by NicheNet v1; predicted
Crhr1 (Corticotropin-releasing hormone receptor 1): listed by NicheNet v1; predicted
Crhr2 (Corticotropin-releasing hormone receptor 2): listed by NicheNet v1; predicted
Drd1 (Dopamine receptor D1): listed by NicheNet v1; predicted
Drd5 (Dopamine receptor D5): listed by NicheNet v1; predicted
Fshr (Follicle-stimulating hormone receptor): listed by NicheNet v1; predicted
Gcgr (Glucagon receptor): listed by NicheNet v1; predicted
Ghrhr (Growth hormone-releasing hormone receptor): listed by NicheNet v1; predicted
Gipr (Gastric inhibitory polypeptide receptor): listed by NicheNet v1; predicted
Glp1r (Glucagon-like peptide 1 receptor): listed by NicheNet v1; predicted
Glp2r (Glucagon-like peptide 2 receptor): listed by NicheNet v1; predicted
Gpbar1 (G protein-coupled bile acid receptor 1): listed by NicheNet v1; predicted
Gpr15 (G protein-coupled receptor 15): listed by NicheNet v1; predicted
Gpr150 (Probable G protein-coupled receptor 150): listed by NicheNet v1; predicted
Gpr176 (G protein-coupled receptor 176): listed by NicheNet v1; predicted
Gpr25 (C-X-C chemokine receptor GPR25): listed by NicheNet v1; predicted
Gpr27 (Probable G protein-coupled receptor 27): listed by NicheNet v1; predicted
Gpr45 (Protein carrier GPR45): listed by NicheNet v1; predicted
Gpr83 (G protein-coupled receptor 83): listed by NicheNet v1; predicted
Hrh2 (Histamine H2 receptor): listed by NicheNet v1; predicted
Htr4 (5-hydroxytryptamine receptor 4): listed by NicheNet v1; predicted
Htr6 (5-hydroxytryptamine receptor 6): listed by NicheNet v1; predicted
Htr7 (5-hydroxytryptamine receptor 7): listed by NicheNet v1; predicted
Lhcgr (Lutropin-choriogonadotropic hormone receptor): listed by NicheNet v1; predicted
Mc1r (Melanocyte-stimulating hormone receptor): listed by NicheNet v1; predicted
Mc2r (Adrenocorticotropic hormone receptor): listed by NicheNet v1; predicted
Mc3r (Melanocortin receptor 3): listed by NicheNet v1; predicted
Mc4r (Melanocortin receptor 4): listed by NicheNet v1; predicted
Mc5r (Melanocortin receptor 5): listed by NicheNet v1; predicted
Npsr1 (Neuropeptide S receptor): listed by NicheNet v1; predicted
Ptgdr (Prostaglandin D2 receptor): listed by NicheNet v1; predicted
Ptger2 (Prostaglandin E2 receptor EP2 subtype): listed by NicheNet v1; predicted
Ptger4 (Prostaglandin E2 receptor EP4 subtype): listed by NicheNet v1; predicted
Ptgir (Prostacyclin receptor): listed by NicheNet v1; predicted
Ramp1 (Receptor activity-modifying protein 1): listed by NicheNet v1; predicted
Rxfp1 (Relaxin receptor 1): listed by NicheNet v1; predicted
Rxfp2 (Relaxin receptor 2): listed by NicheNet v1; predicted
Sctr (Secretin receptor): listed by NicheNet v1; predicted
Taar1 (Trace amine-associated receptor 1): listed by NicheNet v1; predicted
Vipr2 (Vasoactive intestinal polypeptide receptor 2): listed by NicheNet v1; predicted

Ligand: Pthlh
Protein name: Parathyroid hormone-related protein